Caption: Pathway for the biosynthesis of 1-octen-3-ol from linoleic acid in Basidiomycota.
Paper: Coprinopsis cinerea dioxygenase is an oxygenase forming 10(S)-hydroperoxide of linoleic acid, essential for mushroom alcohol, 1-octen-3-ol, synthesis. Takuya Teshima, et al. J Biol Chem. 2022 Nov;298(11):102507. PMC9579011, F1
Pathway figure: Coprinopsis cinerea dioxygenase is an oxygenase forming 10(S)-hydroperoxide of linoleic acid, essential for mushroom alcohol, 1-octen-3-ol, synthesis
